Reaction: NADH + Chlorophyll b + H(+) = 7(1)-hydroxychlorophyll a + NAD(+)
Mass and charge balanced.

The same reaction in each source database:
- KEGG: 7(1)-Hydroxychlorophyll a + NAD+ <=> Chlorophyll b + NADH + H+
- ModelSEED: NAD + 7(1)-Hydroxychlorophyll a = NADH + H+ + Chlorophyll b

Names: 7(1)-hydroxychlorophyll-a:NAD+ oxidoreductase; 71-hydroxychlorophyllide-a:NAD(P)+ oxidoreductase; Chl b reductase; R09069; chlorophyll b reductase; chlorophyll(ide) b reductase; RXN-7678.d.metaexp.NAD_NADH
EC numbers: 1.1.1.294 (chlorophyll(ide) b reductase)
Source identifiers: KEGG R09069, ModelSEED rxn15939, ModelSEED rxn37284
MetaNetX MNXR191350
